microRNA: hsa-miR-4655-5p
Species: Homo sapiens
Database: miRTarBase
Content: experimentally tested microRNA to target interactions; genes are those of the organism named

Weak evidence from HITS-CLIP, PMID 19536157 (1):
CCDC106

Weak evidence from HITS-CLIP, PMID 23706177 (1):
- THBS1 (thrombospondin 1)

Weak evidence from HITS-CLIP, PMID 23824327 (5):
ZNF581, ZNF43, COA8, MTFR1L, KDM5A

Weak evidence from PAR-CLIP, PMID 20371350 (1):
- IGF1R (insulin like growth factor 1 receptor)

Weak evidence from PAR-CLIP, PMID 21572407 (1):
HAND1

Weak evidence from PAR-CLIP, PMID 23446348 (2):
- CASP16P (caspase 16, pseudogene)
- PPIB (peptidylprolyl isomerase B)

Weak evidence from PAR-CLIP, PMID 23592263 (7):
- VMA22 (vacuolar ATPase assembly factor VMA22)
- TTC39C (tetratricopeptide repeat domain 39C)
- JADE2 (jade family PHD finger 2)
- SYT7 (synaptotagmin 7)
- SLC11A2 (solute carrier family 11 member 2)
- SLC47A1 (solute carrier family 47 member 1)
- ARL5C (ARF like GTPase 5C)

Weak evidence from PAR-CLIP, PMID 23708386 (1):
TMEM179

Weak evidence from PAR-CLIP, PMID 26701625 (6):
- PIAS4 (protein inhibitor of activated STAT 4)
- PLEKHM1 (pleckstrin homology and RUN domain containing M1)
- TMEM86B (transmembrane protein 86B)
- REEP4 (receptor accessory protein 4)
- HCN2 (hyperpolarization activated cyclic nucleotide gated potassium and sodium channel 2)
- FBRS (fibrosin)
